Regulated operon: yyaC
Organism: Bacillus subtilis 168
Source: DBTBS 4.1

Genes
Genes Synonyms Direction Genome position Function COG ID
yyaC
+ 4204900..4205517

 

Operon evidence: Northern blotting; upstream and downstream genes are on the opposite strand
Reference: BSORF

Promoters

Binding factor Regulation Location Absolute position Binding seq.(cis-element) Experimental evidence
SigF Promoter -35:+9 4204797..4204840 CAAAGCATAAAAAATCATACTGCTGGATATACTGTAAACAACCT Wang S, et al. (2006): AR, Race-PCR

Terminator

Terminator sequence Absolute position Position from stop codon Free energy [kcal/mol] Downstream of
AAAAACCATCTTCGTTTGAAAGATGGTTTTTTCATTTATGA
     >>>>>>>>    <<<<<<<<<
4205526..4205546
9..29
-9.3
yyaC
